Pathway figure: Mechanisms of antagonism against S
Paper: To live or to die: competitive exclusion of Schistosoma japonicum by Exorchis sp. in Oncomelania hupensis. Shukun Zhong, et al. Front Immunol. 2026 May 29;17(NA). PMC13267002, F2

Caption: Potential mechanisms of antagonism against S. japonicum by Exorchis sp. in O. hupensis. Activation of the TLR/MyD88 pathway by Exorchis sp. infection triggers OhMIF-mediated hemocyte proliferation and migration. Recruited hemocytes then enhance ROS-related metabolism, releasing cytotoxic effectors (NOS/ROS) that attack schistosome larvae. It could be divided into three processes: Cellular immunity initiation, Cellular immune response, and Humoral immunity & Oxidative defense. (A) Infection and TLR recognition (Blue). (B) Hemocyte activation & migration (Blue to Orange). (C) Oxidative stress & clearance (Orange)
